MNXR149026: reaction in the MetaNetX namespace

Reaction: 5-(3'-carboxy-3'-oxopropyl)-4,6-dihydroxypicolinate (MNXM5549) + NADP(+) (MNXM5) = 5-(3'-Carboxy-3'-oxopropenyl)-4,6-dihydroxypicolinate (MNXM733577) + NADPH (MNXM738702)
Mass and charge balanced.
Compounds:
- 5-(3'-carboxy-3'-oxopropyl)-4,6-dihydroxypicolinate (MNXM5549; chebi:2013), C10H8NO7, charge -1, SMILES O=C([O-])C1=CC(O)=C(CCC(=O)C(=O)O)C(=O)N1
- NADP(+) (MNXM5; chebi:58349), C21H25N7O17P3, charge -3, SMILES NC(=O)C1=CC=C[N+]([C@@H]2O[C@H](COP(=O)([O-])OP(=O)([O-])OC[C@H]3O[C@@H](N4C=NC5=C4N=CN=C5N)[C@H](OP(=O)([O-])[O-])[C@@H]3O)[C@@H](O)[C@H]2O)=C1
- 5-(3'-Carboxy-3'-oxopropenyl)-4,6-dihydroxypicolinate (MNXM733577; keggC:C05641), C10H7NO7, charge 0, SMILES O=C(O)C(=O)/C=C\C1=C(O)C=C(C(=O)O)NC1=O
- NADPH (MNXM738702; chebi:57783), C21H26N7O17P3, charge -4, SMILES NC(=O)C1=CN([C@@H]2O[C@H](COP(=O)([O-])OP(=O)([O-])OC[C@H]3O[C@@H](N4C=NC5=C4N=CN=C5N)[C@H](OP(=O)([O-])[O-])[C@@H]3O)[C@@H](O)[C@H]2O)C=CC1
EC numbers: 1.3.1.-

The same reaction in each source database:
- KEGG R04910: 5-(3'-Carboxy-3'-oxopropenyl)-4,6-dihydroxypicolinate + NADPH + H+ <=> 5-(3'-Carboxy-3'-oxopropyl)-4,6-dihydroxypicolinate + NADP+
